Reaction: trans-zeatin + Oxidized flavoprotein + H2O = N(6)-dimethylallyladenine + Reduced flavoprotein + O2
Not balanced or not checked.

The same reaction in each source database:
- ModelSEED: O2 + N6-Dimethylallyladenine + Reduced flavoprotein = H2O + Zeatin + Oxidized flavoprotein

Names: R08068

Source identifiers: ModelSEED rxn15716
MetaNetX MNXR173546
